Complex: Neuronal nicotinic acetylcholine receptor complex, 3xalpha4-2xbeta2
Organism: Mus musculus
Complex Portal accession: CPX-167
Also called: ionotropic acetylcholine receptor complex; neuronal acetylcholine receptor; alpha4-beta2; neuronal nicotinic acetylcholine-gated ion channel complex; neuronal nicotinic cholinergic receptor complex, alpha4-beta2; neuronal nicotinic acetylcholine-gated receptor-channel complex; neuronal nicotinic acetylcholine-gated cation channel complex; neuronal nicotinic acetylcholine-gated receptor complex
Assembly: Heteropentamer

A ligand-gated ion channel receptor complex that is sensitive to endogenous achetylcholine and exogenous nicotinic agents. Ligand binding causes a conformational change of the receptor resulting in the formation of a pore that is permeable to Na+ and/or Ca2+ (inward) and K+ (outward) thereby depolarising the neuron. Mediates fast, short-lived, mainly pre-synaptic transmission of neurotransmitters. Major receptor in Central Nervous System and predominantly found in cerebellum, cortex, forebrain, hippocampus, mesencephalon, striatum, superior colliculus and thalamus. Up-regulated by pro-inflammatory cytokines, for example TNF-alpha.

Properties: The alpha4-beta2 complex is found with stoichiometry of 2:3 (CPX-169) and 3:2; the 2:3-type is the receptor that is most sensitive to nicotine exposure and desensitisation. Upon chronic exposure it takes over from the 3:2-type. The 3:2-type is the acetylcholine receptor most permeable to Ca2+. The alpha subunit always supplies the ‘plus’-side of the ligand binding interface and determines ligand affinity whilst any subunit can supply the ‘minus’-binding side which determines ligand selectivity. At least two ligand binding sides are present. Each subunit has four transmembrane domains and the transmembrane domains line the channel, influencing channel conductance and ion selectivity. Signal sequences guide cotranslational assembly in the ER membrane. Palmitoylation of cysteine residues during assembly influences cell-specific expression on the plasma membrane. N-linked, NH2-terminal glycosylation is required for insertion into the plasma membrane. Phosphorylation of the cytoplasmic loop regulates assembly, expression and function. MW ~290 kD for pentamer.

Gene Ontology: nicotinic acetylcholine-gated receptor-channel complex (GO:0005892); acetylcholine-gated cation channel activity (GO:0022848); membrane depolarization (GO:0051899); acetylcholine binding (GO:0042166)

Components:
1. Chrna4 processed chain (Neuronal acetylcholine receptor subunit alpha-4, UniProt O70174-PRO_0000000352), 3 copies
2. Chrnb2 processed chain (Neuronal acetylcholine receptor subunit beta-2, UniProt Q9ERK7-PRO_0000000380), 2 copies

Ligands: acetylcholine (CHEBI:15355); nicotine (CHEBI:18723)
ChEMBL targets: CHEMBL3301382
Evidence: biological system reconstruction evidence based on orthology evidence used in manual assertion (ECO:0005544)
References: PMID 25460185, PMID 15470079, PMID 25869137, PMID 19126755, PMID 10353988, PMID 19481063, PMID 24144909